Target: Kir6.1
Class: voltage-gated ion channel
Family: Inwardly rectifying potassium channels (KIR)
Genes: human KCNJ8; mouse Kcnj8; rat Kcnj8

Ligands:
Endogenous: ATP (activator, agonist; mouse; PMID 9130167)
Endogenous: guanosine 5'-diphosphate (activator, agonist; mouse; PMID 9130167)
Endogenous: guanosine-5'-triphosphate (activator, agonist; mouse; PMID 9130167)
Endogenous: ATP (gating inhibitor, antagonist; mouse; PMID 9130167)
Approved drug: diazoxide (activator, agonist, non-selective; mouse; PMID 9130167)
Approved drug: minoxidil (activator, non-selective; human)
Approved drug: nicorandil (activator, agonist, non-selective; mouse; PMID 9130167)
Approved drug: pinacidil (activator, agonist; mouse; PMID 9130167)
Approved drug: glibenclamide (inhibitor, non-selective; human)
Approved drug: tolbutamide (inhibitor, non-selective; human)
UDP (activator, agonist; mouse; PMID 9130167)
cromakalim (activator, non-selective; human)
guanosine-5'-triphosphate (gating inhibitor, antagonist; mouse; PMID 9130167)

Rank order of potency: SUR1, SUR2A, SUR2B (Mouse)